MNXR149592: narbomycin,reduced ferredoxin:oxygen oxidoreductase (pikromycin-forming)

Reaction: pikromycin + 2 an oxidized ferredoxin [iron-sulfur] cluster + H2O = 2 a reduced ferredoxin [iron-sulfur] cluster + 2 H(+) + O2 + narbomycin
Mass and charge balanced.
Compounds:
- pikromycin (MNXM1364020; chebi:76800), C28H48NO8, charge 1, SMILES CC[C@H]1OC(=O)[C@H](C)C(=O)[C@H](C)[C@@H](O[C@@H]2O[C@H](C)C[C@H]([NH+](C)C)[C@H]2O)[C@@H](C)C[C@@H](C)C(=O)/C=C/[C@]1(C)O
- an oxidized ferredoxin [iron-sulfur] cluster (MNXM178; metacycM:Oxidized-ferredoxins), Fe2S2*8, charge 2, SMILES [*][*][Fe+3]1([*][*])[S-2][Fe+3]([*][*])([*][*])[S-2]1
- H2O (WATER; mnx:WATER), H2O, charge 0, SMILES [H]O[H]
- a reduced ferredoxin [iron-sulfur] cluster (MNXM169; metacycM:Reduced-ferredoxins), Fe2S2*8, charge 1, SMILES [*][*][Fe+2]1([*][*])[S-2][Fe+3]([*][*])([*][*])[S-2]1
- H(+) (MNXM1; mnx:PROTON), H, charge 1, SMILES [H+]
- O2 (MNXM735438; chebi:15379), O2, charge 0, SMILES O=O
- narbomycin (MNXM739111; chebi:76801), C28H48NO7, charge 1, SMILES CC[C@H]1OC(=O)[C@H](C)C(=O)[C@H](C)[C@@H](O[C@@H]2O[C@H](C)C[C@H]([NH+](C)C)[C@H]2O)[C@@H](C)C[C@@H](C)C(=O)/C=C/[C@H]1C
EC numbers: 1.14.15.33 (pikromycin synthase)

The same reaction in each source database:
- KEGG R06464 (narbomycin,reduced ferredoxin:oxygen oxidoreductase (pikromycin-forming)): Narbomycin + 2 Reduced ferredoxin + 2 H+ + Oxygen <=> Pikromycin + 2 Oxidized ferredoxin + H2O
- MetaCyc RXN-15099: narbomycin + dioxygen + 2 a reduced ferredoxin [iron-sulfur] cluster + 2 H+ => pikromycin + 2 an oxidized ferredoxin [iron-sulfur] cluster + H2O
